Organism: Bacteroides fragilis (strain ATCC 25285 / DSM 2151 / CCUG 4856 / JCM 11019 / LMG 10263 / NCTC 9343 / Onslow / VPI 2553 / EN-2)

Sub-pathway: L-isoleucine from 2-oxobutanoate
Step 3 of 4: Dihydroxy-acid dehydratase, gene ilvD (BF3551), UniProt Q5L9I8, EC 4.2.1.9
  (2R)-2,3-dihydroxy-3-methylbutanoate => 3-methyl-2-oxobutanoate + H2O [RHEA:24809]
  (2R,3R)-2,3-dihydroxy-3-methylpentanoate => (S)-3-methyl-2-oxopentanoate + H2O [RHEA:27694]
  Cofactors: [2Fe-2S] cluster, Mg(2+)
  Evidence for the pathway: by sequence model

Pathway: L-isoleucine biosynthesis (amino-acid biosynthesis) in Bacteroides fragilis (strain ATCC 25285 / DSM 2151 / CCUG 4856 / JCM 11019 / LMG 10263 / NCTC 9343 / Onslow / VPI 2553 / EN-2).
